Compound: Triangularine
KEGG compound C10410
Also called: 6-Angelyl-9-sarracinylretronecine

Properties
Formula: C18H25NO5
Exact mass: 335.1733
Mol weight: 335.39

Classification
Phytochemical compounds > Alkaloids > Alkaloids derived from ornithine > Pyrrolizidine alkaloids

Cross-references
CAS: 87340-27-0
PubChem: 12596
ChEBI: 9672
KNApSAcK: C00002124
J-GLOBAL: J616.212F
